A compound

[Properties]
  Formula: C30H46O7
  Exact mass: 518.3244
  Mol weight: 518.68

[Reactions]
  19,25-Dihydroxycucurbitadienol <=> this compound (R12837)
  this compound + Acetyl-CoA <=> Cucurbitacin C + CoA (R12845, EC 2.3.1.-)

[Pathways]
  Biosynthesis of various alkaloids (map00996)
  Biosynthesis of secondary metabolites (map01110)

[Classification]
  Lipids > ST  Sterol lipids > ST01 Sterols > ST0101 Cholesterol and derivatives

The compound described above: Deacetylcucurbitacin C
KEGG compound C22435

[Cross-references]
  PubChem: 497619794
